Drug: Tiotropium bromide hydrate (JAN)
KEGG drug D01929
Also called: Tiotropium bromide monohydrate; Spiriva (TN)

Properties:
- Formula: C19H22NO4S2. Br. H2O
- Exact mass: 489.0279
- Mol weight: 490.44

Efficacy:
- Bronchodilator, Muscarinic acetylcholine receptor antagonist

Diseases:
- Chronic obstructive pulmonary disease
- Asthma

Targets:
- CHRM3

Pathways of the targets:
- Calcium signaling pathway (hsa04020)
- Neuroactive ligand-receptor interaction (hsa04080)
- Cholinergic synapse (hsa04725)

Interactions:
- Drug interaction

Class:
- Neuropsychiatric agent
- DG01491  Muscarinic cholinergic receptor antagonist

Classification:
- Anatomical Therapeutic Chemical (ATC) classification > R RESPIRATORY SYSTEM > R03 DRUGS FOR OBSTRUCTIVE AIRWAY DISEASES > R03B OTHER DRUGS FOR OBSTRUCTIVE AIRWAY DISEASES, INHALANTS > R03BB Anticholinergics > R03BB04 Tiotropium bromide
- USP drug classification > Respiratory Tract/Pulmonary Agents > Bronchodilators, Anticholinergic > Tiotropium
- Therapeutic category of drugs in Japan > 2  Agents affecting individual organs > 22  Respiratory organ agents > 225  Bronchodilators > 2259  Others
- Drug groups > Neuropsychiatric agent > DG01491  Muscarinic cholinergic receptor antagonist
- Target-based classification of drugs > G Protein-coupled receptors > Rhodopsin family > Acetylcholine (muscarinic) > CHRM3
- New drug approvals in the USA [br08319.html] > New molecular entities and new therapeutic biological products
- New drug approvals in Japan [br08318.html] > Drugs with new active ingredients
- New drug approvals in the USA, Europe and Japan [br08328.html] > Approval dates by FDA, EMA and PMDA

Comment:
- Tropane derivative
- Therapeutic category: 2259
- ATC code: R03BB04
- Product: D01929<JP/US>
- Product (mixture): D10744<JP/US>

Cross-references:
- CAS: 411207-31-3
- PubChem: 7848991
- ChEBI: 32230
- LigandBox: D01929
